# Regulatory protein SWI6 (SWI6, YLR182W, UniProt P09959); also called Cell-cycle box factor subunit SWI6, MBF subunit P90, Trans-acting activator of HO endonuclease gene

Organism: Saccharomyces cerevisiae S288C
General function: positive regulation of transcription involved in G1/S transition of mitotic cell cycle
Specific function: Part of a complex involved in cell-cycle-dependent transcription. SWI4 and SWI6 are required for formation of the cell-cycle box factor-DNA complex. The repeated element in the upstream region of HO (5'-CACGAAAA-3') is called the cell cycle box (CCB).

## Pathways
Stress-activated signalling pathways: cell wall stress test 1 (PW007861)

## Gene Ontology
Function: SBF transcription complex; DNA binding; RNA polymerase II transcription coactivator activity; positive regulation of reciprocal meiotic recombination; positive regulation of transcription from RNA polymerase II promoter in response to heat stress; positive regulation of transcription involved in G1/S transition of mitotic cell cycle; nucleus; cytoplasm; positive regulation of transcription from RNA polymerase II promoter; MBF transcription complex